Glycerol degradation via glycerol kinase pathway in Pseudomonas syringae pv. tomato (strain ATCC BAA-871 / DC3000)

Class: Polyol metabolism

Sub-pathway: sn-glycerol 3-phosphate from glycerol
Step 1 of 1: Glycerol kinase, gene glpK (PSPTO_4168), UniProt Q87XL0, EC 2.7.1.30
  glycerol + ATP = sn-glycerol 3-phosphate + ADP + H(+) [RHEA:21644]
  Regulation: Inhibited by fructose 1,6-bisphosphate (FBP).
  Evidence for the pathway: by sequence model
